Category: Adipocyte progenitor cells
Organism: Homo sapiens
Source: PanglaoDB, cell type

Members (23):
CCN5, CEBPA, EBF2, EGFR, FGF10, GATA3, GLI1, GSC, HOXC4, HOXC6, HOXC8, HOXC9, MMP3, NRG4, PPARG, SCARA5, SMO, STAB1, SULT1E1, TCF7L1, TWIST2, WT1, ZNF521